# GAD1+SLC6A6
Organism: Homo sapiens

Receptors in cell-cell communication lists:
- GABBR1 (Gamma-aminobutyric acid type B receptor subunit 1): listed by OmniPath ligrecextra; PMID 32871173, 30541966
- GABBR2 (Gamma-aminobutyric acid type B receptor subunit 2): listed by OmniPath ligrecextra; PMID 32871173, 30541966
- GABRA1+GABRB2: listed by OmniPath ligrecextra; PMID 23038269, 34417930
- GABRA1+GABRB2+GABRD: listed by OmniPath ligrecextra; PMID 23038269, 34417930
- GABRA1+GABRB2+GABRG2: listed by OmniPath ligrecextra; PMID 23038269, 34417930
- GABRA1+GABRB3: listed by OmniPath ligrecextra; PMID 23038269, 34417930
- GABRA1+GABRB3+GABRG2: listed by OmniPath ligrecextra; PMID 23038269, 34417930
- GABRA2+GABRB3+GABRG2: listed by OmniPath ligrecextra; PMID 23038269, 34417930
- GABRA3+GABRB3+GABRE: listed by OmniPath ligrecextra; PMID 23038269, 34417930
- GABRA3+GABRB3+GABRG2: listed by OmniPath ligrecextra; PMID 23038269, 34417930
- GABRA3+GABRB3+GABRQ: listed by OmniPath ligrecextra; PMID 23038269, 34417930
- GABRA4+GABRB2+GABRD: listed by OmniPath ligrecextra; PMID 23038269, 34417930
- GABRA4+GABRB3+GABRD: listed by OmniPath ligrecextra; PMID 23038269, 34417930
- GABRA4+GABRB3+GABRG2: listed by OmniPath ligrecextra; PMID 23038269, 34417930
- GABRA5+GABRB3+GABRG2: listed by OmniPath ligrecextra; PMID 23038269, 34417930
- GABRA6+GABRB3+GABRD: listed by OmniPath ligrecextra; PMID 23038269, 34417930
- GABRA6+GABRB3+GABRG2: listed by OmniPath ligrecextra; PMID 23038269, 34417930